2-quinoxaline-carboxamide-N-adamantan-1-yl
organism not stated, Comparative Toxicogenomics Database, MeSH C569355

Interactions in context:
- 2-quinoxaline-carboxamide-N-adamantan-1-yl binds to and results in decreased activity of CASR protein (PMID 19781536)
